MNXR187439: reaction in the MetaNetX namespace

Reaction: hapalindole G + dimethylallyl diphosphate = ambiguine A + diphosphate
Mass and charge balanced.
Compounds:
- hapalindole G (MNXM1100718; seedM:cpd34005), C21H24ClN2, charge 1, SMILES C#[N+][C@@H]1[C@@H]2C3=CNC4=CC=CC(=C43)C(C)(C)[C@H]2C[C@@H](Cl)[C@]1(C)C=C
- dimethylallyl diphosphate (MNXM132; chebi:57623), C5H9O7P2, charge -3, SMILES CC(C)=CCOP(=O)([O-])OP(=O)([O-])[O-]
- ambiguine A (MNXM1100766; seedM:cpd34468), C26H32ClN2, charge 1, SMILES C#[N+][C@@H]1[C@@H]2C3=C(C(C)(C)C=C)NC4=CC=CC(=C43)C(C)(C)[C@H]2C[C@@H](Cl)[C@]1(C)C=C
- diphosphate (MNXM11; chebi:33019), HO7P2, charge -3, SMILES [H]OP(=O)([O-])OP(=O)([O-])[O-]

The same reaction in each source database:
- ModelSEED rxn47434: DMAPP + hapalindole G = PPi + H+ + ambiguine A
